Targeting the Nrf2–Keap1 antioxidant defence pathway for neurovascular protection in stroke
Targeting the Nrf2–Keap1 antioxidant defence pathway for neurovascular protection in stroke. Alessio Alfieri, et al. J Physiol. 2011 Sep 1;589(Pt 17):4125-4136. PMC3180573, Figure 1

Nrf2 is normally retained in the cytosol bound to the actin-binding protein Keap1 and targeted for proteasomal degradation. Reactive oxygen species, reactive nitrogen species and endogenous and exogenous electrophiles/activators (see text for more details) can alter the Nrf2–Keap1 complex by modifying cysteine (-SH) residues on Keap1. Subsequent phosphorylation of Nrf2 by cytoplasmic kinases may increase its nuclear translocation, where it binds with small Maf proteins to the antioxidant response element (ARE). Induction of ARE-driven genes results in upregulation of haem oxygenase-1 (HO-1), NAD(P)H-quinone oxidoreductase-1 (NQO1), glutamate-cysteine ligase (GCL), glutathione reductase, sequestosome-1 (SQSTM1) and the cystine/glutamate anionic amino acid transporter (xCT). Nrf2/ARE-linked detoxification and antioxidant stress proteins restore the basal redox status in cells exposed to oxidative stress and inflammatory mediators. tBHQ, tert-butylhydroquinone; NEPPs, neurite outgrowth-promoting prostaglandins. Adapted from ; ; ; ; .

Text mining of the figure suggests these Homo sapiens genes: KEAP1, SQSTM1, MAF
